Reaction: H+ + NADPH + 2-Oxoglutarate + L-Histidine nicotianamine <-> H2O + NADP+ + Pseudopaline (SABIO-RK)

Pseudomonas aeruginosa: With NAD(+) or NADP(+) as acceptor (EC 1.5.1), cntM (Q9HUX5). Source: Staphylopine, pseudopaline, and yersinopine dehydrogenases: A structural and kinetic analysis of a new functional class of opine dehydrogenase (PMID 29618515).
  - H+ + 2-Oxoglutarate + NADPH + L-Histidine nicotianamine => H2O + Pseudopaline + NADP+; rate law Michaelis-Menten; recombinant; 22 °C; concentration(NADPH) 0.0004 M, kcat 0.42 ± 0.01 s^-1, concentration(unknown compound) 2e-06 M, kcat/Km(2-Oxoglutarate) 3.1e+04 ± 2000 M^-1 s^-1, concentration(2-Oxoglutarate) 0 to 0.001 M, Km(2-Oxoglutarate) 1.4e-05 ± 1e-06 M
  - H+ + NADPH + L-Histidine nicotianamine + 2-Oxoglutarate => Pseudopaline + H2O + NADP+; rate law Michaelis-Menten; recombinant; 22 °C; concentration(unknown compound) 2e-06 M, kcat 0.33 ± 0.02 s^-1, concentration(NADPH) 0.0004 M, concentration(2-Oxoglutarate) 0.002 M